# formate transporter
KEGG ortholog K03459
Symbol: focB

## Functional classification
- KEGG Orthology (KO) > Brite Hierarchies > Protein families: signaling and cellular processes > Transporters
- Transporters > Other transporters > Pores ion channels

## Genes in model organisms
- Escherichia coli K-12 MG1655: focB

## Cross-references
- COG: COG2116
- GO: 0015499
- TC: 1.A.16.1.2

## References
- Andrews SC et al. A 12-cistron Escherichia coli operon (hyf) encoding a putative proton-translocating formate hydrogenlyase system. Microbiology 143 ( Pt 11):3633-47 (1997) PMID:9387241
